Organism: Homo sapiens

Receptors in cell-cell communication lists:
COMT (Catechol O-methyltransferase): listed by NeuronChatDB; Neurotransmitter

Ligand: NE (made or released through degradation)